Candidate Homo sapiens genes, from OCR of the figure and alias matching: PAM, LRIT1, SHCBP1, BIN2, SFRP4, ACACA, BMS1, ACACB, HBS1L, CEBPZ, CREM, ZNF346, ARHGAP31

Caption: Response of hormone signaling pathways to cold stress. Cold stress increases the biosynthesis of plant hormones, including ABA, BR, JA, SA, ethylene and SL. These plant hormones further activate their signaling pathways to directly or indirectly regulate the CBF-COR cascade. In addition, some plant hormones (such as ABA, SA, SL and JA) contribute to ROS scavenging
Paper: Understanding cold stress response mechanisms in plants: an overview. Zhenfeng Qian, et al. Front Plant Sci. 2024;15(NA). PMC11576170, F5
Pathway figure: Response of hormone signaling pathways to cold stress
